1-(9Z,12Z,15Z-octadecatrienoyl)-glycerol + (9Z)-octadecenoyl-CoA = 1-(9Z,12Z,15Z-octadecatrienoyl)-2-(9Z-octadecenoyl)-glycerol + CoA
Rhea reaction RHEA:38135

Left side:
- 1-(9Z,12Z,15Z-octadecatrienoyl)-glycerol [1-α-linolenoylglycerol]: CHEBI:75610; formula C21H36O4, charge 0; SMILES CC/C=C\C/C=C\C/C=C\CCCCCCCC(=O)OCC(O)CO
- (9Z)-octadecenoyl-CoA [oleoyl-CoA(4−)]: CHEBI:57387; formula C39H64N7O17P3S, charge -4; SMILES CCCCCCCC/C=C\CCCCCCCC(=O)SCCNC(=O)CCNC(=O)[C@H](O)C(C)(C)COP(=O)([O-])OP(=O)([O-])OC[C@H]1O[C@@H](n2cnc3c(N)ncnc32)[C@H](O)[C@@H]1OP(=O)([O-])[O-]
Right side:
- 1-(9Z,12Z,15Z-octadecatrienoyl)-2-(9Z-octadecenoyl)-glycerol [1-α-linolenoyl-2-oleoylglycerol]: CHEBI:75609; formula C39H68O5, charge 0; SMILES CC/C=C\C/C=C\C/C=C\CCCCCCCC(=O)OCC(CO)OC(=O)CCCCCCC/C=C\CCCCCCCC
- CoA [coenzyme A(4−)]: CHEBI:57287; formula C21H32N7O16P3S, charge -4; SMILES CC(C)(COP(=O)([O-])OP(=O)([O-])OC[C@H]1O[C@@H](n2cnc3c(N)ncnc32)[C@H](O)[C@@H]1OP(=O)([O-])[O-])[C@@H](O)C(=O)NCCC(=O)NCCS
Reaction SMILES (left to right): CC/C=C\C/C=C\C/C=C\CCCCCCCC(=O)OCC(O)CO.CCCCCCCC/C=C\CCCCCCCC(=O)SCCNC(=O)CCNC(=O)[C@H](O)C(C)(C)COP(=O)([O-])OP(=O)([O-])OC[C@H]1O[C@@H](N2C=NC3=C2N=CN=C3N)[C@H](O)[C@@H]1OP(=O)([O-])[O-]>>CC/C=C\C/C=C\C/C=C\CCCCCCCC(=O)OCC(CO)OC(=O)CCCCCCC/C=C\CCCCCCCC.CC(C)(COP(=O)([O-])OP(=O)([O-])OC[C@H]1O[C@@H](N2C=NC3=C2N=CN=C3N)[C@H](O)[C@@H]1OP(=O)([O-])[O-])[C@@H](O)C(=O)NCCC(=O)NCCS
Status: approved, chemically balanced.
Specific form of: a 1-acylglycerol + an acyl-CoA = a 1,2-diacylglycerol + CoA (RHEA:39943)

Enzymes curated in Swiss-Prot (5 proteins, 3 organisms):
- Bos taurus (Bovine): MOGAT1, 2-acylglycerol O-acyltransferase 1 (Q70VZ7; physiological direction left-to-right; by similarity)
- Homo sapiens (Human): MOGAT2, 2-acylglycerol O-acyltransferase 2 (Q3SYC2; physiological direction left-to-right; curator inference; PMID:12621063); MOGAT1, 2-acylglycerol O-acyltransferase 1 (Q96PD6; physiological direction left-to-right; by similarity)
- Mus musculus (Mouse): Mogat2, 2-acylglycerol O-acyltransferase 2 (Q80W94; physiological direction left-to-right; curator inference; PMID:12730219); Mogat1, 2-acylglycerol O-acyltransferase 1 (Q91ZV4; physiological direction left-to-right; curator inference; PMID:12621063)

Literature: PMID:12621063, PMID:12730219
